EC 3.5.99 (BRENDA)
MetaCyc pathways: 3,5,6-trichloro-2-pyridinol degradation; 4-amino-3-hydroxybenzoate degradation; D-galactosamine and N-acetyl-D-galactosamine degradation; L-lysine biosynthesis III; N-acetyl-D-galactosamine degradation; autoinducer CAI-1 biosynthesis; base-degraded thiamine salvage; indolmycin biosynthesis; saliniketal A biosynthesis; thiamine phosphate formation from pyrithiamine and oxythiamine (yeast)
BRENDA pathways: lysine metabolism
KEGG pathways: Biosynthesis of secondary metabolites; Galactose metabolism; Lysine biosynthesis; Microbial metabolism in diverse environments